Neuroinflammation role of OPN in Alzheimer's disease pathology
Osteopontin in Alzheimer's Disease: A Double‐Edged Sword in Neurodegeneration and Neuroprotection—A Systematic Review. Zahra Azizan, et al. CNS Neurosci Ther. 2025 Feb;31(2). PMC11831194, F2

Neuroinflammation role of OPN in Alzheimer's disease pathology. This figure illustrates how OPN contributes to AD pathology by promoting inflammatory responses, synaptic pruning, and activating intracellular signaling pathways that lead to neuronal apoptosis. In pathological conditions such as AD, where amyloid plaques are present, microglia and PVM/PVF cells secrete OPN. As a chemoattractive cytokine, OPN recruits more activated microglia and infiltrating myeloid cells (macrophages/monocytes), which in turn secrete more OPN, exacerbating the inflammatory cascade. OPN exerts its effects through its receptors, integrin, and activating various pathways, including the complement cascade, TNF‐α, NF‐κB, and MAPK signaling pathways, all of which contribute to inflammatory responses and cell death. Additionally, by inhibiting TREM2/TAM signaling, OPN impairs the phagocytosis of amyloid‐beta. In neurons, OPN can also activate the Akt and P38 MAPK pathways, leading to apoptosis and inflammation. Also, it shows the microglia and astrocyte interaction to synaptic pruning by molecular cross talk. OPN and CD44 promote the inflammatory state of astrocytes, leading to the secretion of C1q, a key initiator of the complement cascade, which mediates synaptic loss. Created with BioRender.com

Possible Homo sapiens genes, matched automatically to the figure's text: TNF, AKT1, AKT2, AKT3, NFKB1, TAM, STIM1, TREM2, C3, ERVK-3, MAPK1, MAPK3, MAPK11, MAPK12, MAPK13, MAPK14, MAPK8, MAPK9, MAPK10, CRK, AIMP2, GRAP2, AHSA1, POLDIP2
